CHS3 (SGD:S000000227)
Organism: Saccharomyces cerevisiae S288C
Type: Gene Ontology causal activity model

Annotated activities:
- CHS3 has chitin synthase activity [mutant phenotype: PMID 9760183]
- CHS3 acts in protein localization to bud neck (input CHS7) [mutant phenotype: PMID 29405545]
- CHS3 acts in ascospore wall assembly [mutant phenotype: PMID 1293886]
- CHS3 acts in chitin biosynthetic process [mutant phenotype: PMID 3280554]
Other statements:
- CHS3 (located in cellular bud neck) [direct assay: PMID 15470103]
- CHS3 (located in chitosome) [direct assay: PMID 8970154]
- CHS3 (located in cytoplasm) [direct assay: PMID 9008706]
- CHS3 (located in endoplasmic reticulum) [high throughput direct assay: PMID 26928762]
- CHS3 (located in incipient cellular bud site) [direct assay: PMID 8909536]
- CHS3 (located in mating projection tip) [high throughput direct assay: PMID 19053807]
- CHS3 (located in prospore membrane) [direct assay: PMID 15755916]